CRK (v-crk sarcoma virus CT10 oncogene homolog (avian))
Signalling relations curated in SPIKE. Organism: Homo sapiens.

Upstream: BCAR1 activates (+) CRK. Extracted automatically from Kegg XML filespath:hsa04510
Upstream: EGFR inhibits (-) CRK by phosphorylation [Hashimoto 1998, PMID 9642287]
Upstream: ABL1 inhibits (-) CRK by phosphorylation [Colicelli 2010, PMID 20841568] [ 0, PMID 8194526]
Downstream: CRK activates (+) RAPGEF1. Extracted automatically from Kegg XML filespath:hsa04510
Interacts with: PRICKLE3 [PMID 17474147]; LIG3 [PMID 17474147]; KIF22 [PMID 17474147]; KIT [PMID 10477727]; ASAP1 [PMID 17474147]; NFASC [PMID 17474147]; CDH11 [PMID 17474147]; SMAD3 [PMID 15527767]; AFF2 [PMID 17474147]; PDIA2 [PMID 17474147]; ABAT [PMID 17474147]; AIRE [PMID 17474147]; DLGAP3 [PMID 17474147]; AGPAT4 [PMID 17474147]; RRAS [PMID 17474147]; CBLC (IP) [PMID 16713569]; OPTC [PMID 17474147]; IGF1R (Y2H) [PMID 17145710]; PXN (IP) [PMID 12799422, 16713569]; CNTNAP1 [PMID 17474147]; PTPN1 [PMID 12799422]; CD93 [PMID 17474147]; ID4 [PMID 17474147]; PSMC6 (IP) [PMID 16189514, 16713569]; GCFC2 [PMID 17474147]
Interacts with: KMT2B [PMID 17474147]; FCGR2C [PMID 17474147]; RGS7 [PMID 17474147]; INSR (Y2H) [PMID 17145710]; BCAR1 [PMID 8943292]; RAG1 [PMID 17474147]; FASTK [PMID 17474147]; SOS2 [PMID 17474147]; SOS1 [PMID 8810325, 17474147]; SP1 [PMID 17474147]; RPP38 [PMID 17474147]; SPRR2A [PMID 18155796]; STAT5A [PMID 11097834]; SYN1 (IP) [PMID 16713569]; TAL1 [PMID 17474147]; DLGAP4 [PMID 17474147]; SPEN [PMID 17474147]; WASL [PMID 15834156]; BRD4 [PMID 17474147]; ABL2 (IP) [PMID 16713569, 17474147]; DKKL1 [PMID 17474147]; SHB (IP) [PMID 16713569]; DLGAP1 [PMID 17474147]; DLGAP2 [PMID 17474147]; SNX17 [PMID 17474147]
Interacts with: PCDHA9 [PMID 17474147]; DUSP15 [PMID 17474147]; CBL (IP) [PMID 8621483, 8626404, 16713569]; PCDHA1 [PMID 17474147]; PCDHA2 [PMID 17474147]; PCDHA3 [PMID 17474147]; PCDHA5 [PMID 17474147]; PCDHA8 [PMID 17474147]; PCDHA10 [PMID 17474147]; PCDHA6 [PMID 17474147]; PCDHA7 [PMID 17474147]; PCDHA11 [PMID 17474147]; PCDHA12 [PMID 17474147]; MEPE [PMID 17474147]; CELSR2 [PMID 17474147]; TRIM39 [PMID 17474147]; PRX [PMID 17474147]; AKAP2 [PMID 17474147]; HNRNPR [PMID 17474147]; ATXN1 (IP) [PMID 16713569]; BMX [PMID 17474147]; RAPGEF1 [PMID 8621483, 8943292]; GRB2 (IP) [PMID 8810325, 16713569]; GP9 [PMID 17474147]; GHR [PMID 17474147]
Interacts with: NKX2-1 [PMID 17474147]; ABL1 (IP) [PMID 7926767, 16713569, 17474147, 20841568]; GAB1 (IP) [PMID 16713569]; GABBR1 [PMID 17474147]; TP53BP2 [PMID 17474147]; NR5A1 [PMID 17474147]; HLA-B (Y2H) [PMID 17145710]; HEXA [PMID 17474147]; SHANK3 [PMID 17474147]; GRIN2D [PMID 17474147]; PDGFRA (IP) [PMID 16713569]; PDGFRB (IP) [PMID 16713569]; PAX7 [PMID 17474147]; SNX7 [PMID 17474147]; OGN [PMID 17474147]; EPHB3 (IP) [PMID 16713569]; BICRA [PMID 17474147]; EPHA3 (IP) [PMID 16713569]; ERBB3 [PMID 16273093]; ERBB2 [PMID 16273093]; EPS15 (IP) [PMID 16713569]; NEDD9 [PMID 9497377]; ISG20L2 [PMID 17474147]; FLNC [PMID 17474147]; FLNA [PMID 17474147]
Interacts with: FLNB [PMID 17474147]; FANCA [PMID 17474147]; PTK2B (IP) [PMID 16713569]; EXTL3 [PMID 17474147]; F2RL2 [PMID 17474147]; CAST [PMID 17474147]; APOL5 [PMID 17474147]; GRIP2 [PMID 17474147]; FCGR2B [PMID 17474147]; DDX41 [PMID 17474147]; ARHGEF11 [PMID 17474147]; EPB41L3 [PMID 17474147]; SHANK2 [PMID 17474147]; TPX2 [PMID 17474147]; MAPK8 (IP) [PMID 16713569]; ASAP2 [PMID 17474147]; CRKL (IP) [PMID 16713569]; NXPH3 [PMID 17474147]; THOC2 [PMID 17474147]; MAP4K1 (IP) [PMID 11279207, 16713569, 17474147]; MAP4K5 (IP) [PMID 16713569]; PIK3R1 [PMID 12878163]; DPPA4 (IP) [PMID 16189514, 16713569]; PLSCR1 (IP) [PMID 16189514, 16713569]; DOCK3 (IP) [PMID 16713569, 17474147]
Interacts with: VAV1 [PMID 8621483]; DNM2 [PMID 17474147]; DOCK1 [PMID 17474147]; XPO1 (IP) [PMID 16713569]; DTX1 [PMID 17474147]; WEE1 (IP) [PMID 16713569]; PNMA2 [PMID 17474147]; KHDRBS1 (Y2H) [PMID 17145710]; TGOLN2 [PMID 17474147]; BUB1 (IP) [PMID 16189514, 16713569]; EGFR [PMID 9642287, 16273093]; SUV39H2 [PMID 17474147]; DLX4 [PMID 17474147]; EFS [PMID 17474147]; PHACTR2 [PMID 17474147]; CNTFR [PMID 17474147]; MYO18B [PMID 17474147]; AKAP6 [PMID 17474147]; ZAP70 (IP) [PMID 16339550, 16713569]; SNX3 [PMID 17474147]; RGS20 [PMID 17474147]; IRS4 (IP) [PMID 16713569]; SH3BP1 (IP) [PMID 16713569]; RIN3 [PMID 17474147]